POLR2K: pathway-derived functional interactions
Reactome functional interaction network. Organism: Homo sapiens.

- POLR2K acts on [activation, catalysis, inhibition, same complex, same reaction, shared input] H3-3A, H4C1.
- POLR2K acts on [catalysis, same complex, shared input] ACIN1, AQR, BCAS2, BUD13, BUD31, C9ORF78, CACTIN, CASC3, CCAR1, CCDC12, CDC40, CDC5L, CHERP, CRNKL1, CTNNBL1, CWC15, CWC22, CWC25, CWC27, DDX41, DDX42, DDX46, DHX16, DHX35, DHX38, DHX8, DNAJC8, EIF4A3, ELL2, ELL3, FAM32A, FAM50A, GPATCH1, GPKOW, GTF2A1, GTF2A2, GTF2B, GTF2E1, GTF2E2, HSPA8, ICE1, ICE2, INTS1, INTS10, INTS11, INTS12, INTS13, INTS14, INTS2, INTS3, INTS4, INTS5, INTS6, INTS7, INTS8, INTS9, ISY1, LENG1, MAGOH, MAGOHB, MFAP1, NABP1, NABP2, NKAP, NSRP1, PHF5A, PLRG1, PNN, PPIE, PPIG, PPIL1, PPIL2, PPIL3, PPIL4, PPP1R8, PPWD1, PRCC, PRKRIP1, PRPF18, PRPF19, PRPF38A, PUF60, RBM17, RBM22, RBM5, RBM8A, RBMX2, RNF113A, RNPS1, RPS27A, SAP18, SDE2, SF3A1, SF3A2, SF3A3, SF3B1, SF3B2, SF3B3, SF3B4, SF3B5, SF3B6, SLU7, SMNDC1, SNIP1, SNRPA1, SNRPB2, SNRPN, SNW1, STEEP1, SYF2, TAF1, TAF10, TAF11, TAF12, TAF13, TAF15, TAF1L, TAF2, TAF3, TAF4, TAF4B, TAF5, TAF6, TAF7, TAF9, TAF9B, TBP, TCERG1, U2SURP, UBA52, UBB, UBC, UBL5, UPF3B, WBP4, WDR70, XAB2, YJU2, ZC3H8, ZMAT2, ZNF830.
- POLR2K acts on [catalysis, shared input] CWF19L2, GCFC2, TFIP11.
- POLR2K acts on and is acted on by [activation, catalysis, same complex, same reaction, shared input] H3C1, H3C15.
- POLR2K acts on and is acted on by [activation, catalysis, same complex, shared input] ELL.
- POLR2K acts on and is acted on by [catalysis, same complex, same reaction, shared input] POLR2A, POLR2B, POLR2C, POLR2D, POLR2E, POLR2F, POLR2G, POLR2H, POLR2I, POLR2J, POLR2L.
- POLR2K acts on and is acted on by [catalysis, same complex, shared input] CCNH, CDK7, DHX15, ERCC2, ERCC3, GTF2F1, GTF2F2, GTF2H1, GTF2H2, GTF2H3, GTF2H4, GTF2H5, MNAT1, PQBP1, SNRPB, SNRPD1, SNRPD2, SNRPD3, SNRPE, SNRPF, SNRPG, WBP11.
- POLR2K acts on and is inhibited (-) by [activation, inhibition, same complex, same reaction, shared input] EGR2.
- POLR2K acts on and is inhibited (-) by [activation, inhibition] HOXB3.
- POLR2K is acted on by [activation, same complex, shared input] SUPT4H1, SUPT5H.
- POLR2K is acted on by [activation, same complex] PCF11.
- POLR2K is acted on by [activation] CBX3, GSK3B, HOXA1, MYBL1, NFIA, NFIB, NFIC, NFIX, SSB, SSU72.
- POLR2K is acted on by [catalysis, same complex, same reaction, shared input] ASH2L, DPY30, KDM6A, KMT2C, KMT2D, NCOA6, PAGR1, PAXIP1, RBBP5, WDR5.
- POLR2K is acted on by [catalysis, same complex, shared input] CCNK, CCNT1, CCNT2, CDK9, CTDP1.
- POLR2K is acted on by [catalysis] LIG1, LIG3, METTL14, METTL3, WTAP, XRCC1.
- POLR2K is functionally linked, without direction, to [activation, inhibition, same complex, shared input] ESRP1, ESRP2, HNRNPA1, HNRNPF, HNRNPH1, HNRNPM, PTBP1, RBFOX2, TIA1, TIAL1.
- POLR2K is functionally linked, without direction, to [same complex, same reaction, shared input] EP300, HOXB1, MEIS1, NCOA3, PBX1, PKNOX1, RARA, RARG, RXRA.
- POLR2K is functionally linked, without direction, to [same complex, shared input] AFF4, AGO1, AGO2, ALYREF, BAZ1B, BDP1, BRF1, BRF2, CAVIN1, CDC73, CDK12, CREBBP, CTCF, CTR9, CUL4A, CUL4B, DDB1, DDX21, DDX23, DDX39B, DDX5, DEK, DHX9, EAF1, EAF2, EFTUD2, ELOA, ELOA2, ELOB, ELOC, ERCC1, ERCC4, ERCC5, ERCC6, ERCC8, ESR1, FUS, GTF3A, GTF3C1, GTF3C2, GTF3C3, GTF3C4, GTF3C5, GTF3C6, HNRNPA2B1, HNRNPA3, HNRNPC, HNRNPD, HNRNPH2, HNRNPK, HNRNPL, HNRNPR, HNRNPU, HTATSF1, IK, IWS1, KAT2A, KAT2B, LEO1, LSM2, LSM3, LSM4, LSM5, LSM6, LSM7, LSM8, LUC7L3, MAFB, MLLT1, MLLT3, MTREX, MYBBP1A, MYO1C, NCBP1, NCBP2, NELFA, NELFB, NELFCD, NELFE, PAF1, PAX6, PCBP1, PCBP2, PCNA, PDCD7, PHAX, POLD1, POLD2, POLD3, POLD4, POLK, POLR1A, POLR1B, POLR1C, POLR1D, POLR1E, POLR1F, POLR1G, POLR1H, POU2F1, POU2F2, PPIH, PRP4K, PRPF3, PRPF31, PRPF4, PRPF40A, PRPF6, PRPF8, RARB, RBM10, RBM25, RBM39, RBM42, RBM7, RBMX, RBX1, RFC1, RFC2, RFC3, RFC4, RFC5, RNGTT, RNMT, RNPC3, RPA1, RPA2, RPA3, RPAP2, RPRD1A, RPRD1B, RPRD2, RRN3, RTF1, SART1, SF1, SKIC8, SMARCA5, SMU1, SNAPC1, SNAPC2, SNAPC3, SNAPC4, SNAPC5, SNRNP200, SNRNP25, SNRNP27, SNRNP35, SNRNP40, SNRNP48.
- POLR2K is functionally linked, without direction, to [same complex, shared input] SNRNP70, SNRPA, SNRPC, SNU13, SP1, SRRM1, SRRM2, SRRT, SRSF1, SRSF10, SRSF11, SRSF12, SRSF2, SRSF3, SRSF4, SRSF5, SRSF6, SRSF7, SRSF8, SRSF9, SSRP1, SUGP1, SUPT16H, SUPT6H, TAF1A, TAF1B, TAF1C, TAF1D, TAF8, TCEA1, TRA2B, TTF1, TXNL4A, U2AF1, U2AF1L4, U2AF2, UBTF, USP39, USP7, UVSSA, XPA, YBX1, YY1, ZCRB1, ZMAT5, ZNF143, ZRSR2.
- POLR2K is functionally linked, without direction, to [same complex] CD2BP2, CLP1, CPSF1, CPSF2, CPSF3, CPSF4, CPSF6, CPSF7, CRCP, CSTF1, CSTF2, CSTF2T, CSTF3, ELAVL1, ELAVL2, FIP1L1, HNRNPA0, HNRNPUL1, JUN, NUDT21, PABPN1, PAPOLA, POLR3A, POLR3B, POLR3C, POLR3D, POLR3E, POLR3F, POLR3G, POLR3GL, POLR3H, POLR3K, SYMPK, WDR33.
- POLR2K is functionally linked, without direction, to [same reaction] CNOT6, CNOT9, PIAS2, ZNF335.
- POLR2K is functionally linked, without direction, to [shared input] ACTB, AJUBA, COPS2, COPS3, COPS4, COPS5, COPS6, COPS7A, COPS7B, COPS8, EED, EZH2, GPS1, HDAC3, NCOR1, PCGF2, RBBP4, RBBP7, SUZ12.
- POLR2K is inhibited by (-) [inhibition] ACD, ATRX, DAXX, POT1, TERF1, TERF2, TERF2IP, TINF2.